Thioacetamide degradation pathway (EAWAG Biocatalysis/Biodegradation Database)

Thioacetamide Pathway Map
Amide groups are common in biological molecules (e.g. peptide bonds), but thioamides are rare. Thioamide groups are found naturally in the copper-chelating compound methanobactin described in Methylosinus trichosporium OB3b (Kim et al., 2004). The antibiotic sulfinemycin, produced by Streptomyces albus NRRL 3384, has a primary thioamide S-oxide moiety (Lee et al., 1995). Thioacetamide is used as a sulfur source for organic syntheses and has applications in leather, textile, paper, rubber, and petroleum industries. 2,6-Dichlorothiobenzamide (chlorthiamid) is used as an herbicide. Thioamide compounds such as 2-ethyl-4-pyridinecarbothioamide (ethionamide) are important second-line drugs in the treatment of multi-drug resistant Mycobacterium tuberculosis and M. leprae (Schroeder et al., 2002; Shepard et al., 1985). Toxicity of thioamides in mammals and Mycobacterium spp. is dependent on metabolic activation of the compounds via sequential oxygenations of the thioamide sulfur atom by flavoprotein monooygenases or cytochromes P450 (Debarber et al., 2000; Wang et al., 2000; Porter and Neal, 1978). Thioamide S-oxides are not toxic without further oxygenation and investigators have proposed that thioamide S,S-dioxides (which have not been isolated) or further oxidized species exert the observed toxic effects (Vannelli et al., 2002; Hanzlik and Cashman, 1983; Porter and Neal, 1978). This activity results in elimination of the thioamide sulfur and formation of nitrile or amide derivatives (Vannelli et al., 2002; Porter and Neal, 1978).
Ralstonia pickettii TA can grow using thioacetamide as a sole source of nitrogen and carbon (Dodge et al., 2006), but the pathway of degradation has not been completely determined. Thioacetamide S-oxide was detected as a metabolic intermediate, supporting an oxygenase-mediated mechanism. During thioacetamide degradation, 3,5-dimethyl-1,2,4-thiadiazole accumulated in the medium and was not further metabolized. This species did not form when thioacetamide and thioacetamide S-oxide were combined. Therefore it was proposed that a further oxidized species, possibly thioacetamide S,S-dioxide, reacts with thioacetamide to form this dead-end metabolite. Sulfur eliminated from thioacetamide during metabolism was detected in the medium as sulfur dioxide/sulfite. Elimination of sulfur at this oxidation state from thioacetamide S,S-dioxide requires an additional two-electron oxidation, which occurs by an unknown mechanism. Nitrogen released during thioactamide degradation was detected as ammonium ion. Using thiobenzamide metabolism by this strain as a model (Dodge et al., 2006), it was predicted that elimination of the thioacetamide sulfur would generate acetonitrile and/or acetamide. R. pickettii TA grew using acetonitrile or acetamide as the sole source of carbon and nitrogen, but neither could be detected during thioacetamide degradation, possibly because hydrolysis of these substrates was rapid relative to sulfur elimination (Dodge et al., 2006).
Organisms known to start this pathway: Ralstonia pickettii TA.

Reactions in order from the starting compound:
1. thioacetamide S-oxygenase (EC 1.14.-.-): Thioacetamide (CC(N)=S) + O2 + 2H+ + 2e- => Thioacetamide S-oxide (C\C(N)=[S+]\[O-]) + H2O; rule bt0327: Thioamide to Thioamide S-oxide; reference: Dodge AG, Richman JE, Johnson G, Wackett LP. Appl Environ Microbiol (2006) 72(12): 7468-76.
2. thioacetamide S-oxide S-oxygenase (EC 1.14.-.-): Thioacetamide S-oxide (C\C(N)=[S+]\[O-]) + O2 + 2H+ + 2e- => Thioacetamide S,S-dioxide (CC(=N)S([O-])=O) + H2O; rule bt0393: Thioamide S-oxide derivative to Thioamide S,S-dioxide derivative; reference: Dodge AG, Richman JE, Johnson G, Wackett LP. Appl Environ Microbiol (2006) 72(12): 7468-76.
3. no enzyme named: Thioacetamide S,S-dioxide (CC(=N)S([O-])=O) => Acetonitrile (CC#N) + SO2 + 2e- + H+; reference: Dodge AG, Richman JE, Johnson G, Wackett LP. Appl Environ Microbiol (2006) 72(12): 7468-76.
4. nitrile hydratase (EC 4.2.1.84): Acetonitrile (CC#N) + H2O => Acetamide (CC(N)=O); reference: Dodge AG, Richman JE, Johnson G, Wackett LP. Appl Environ Microbiol (2006) 72(12): 7468-76.
5. amidase (EC 3.5.1.4): Acetamide (CC(N)=O) + H2O => Acetate (CC([O-])=O) + NH4+; rule bt0027: primary Amide to Carboxylate; reference: Mahenthiralingam E, Draper P, Davis EO, Colston MJ. J Gen Microbiol (1993) 139(3): 575-83.

Text map:
                     Thioacetamide
                Ralstonia pickettii TA
                           |
                           |
                           | thioacetamide
                           | S-oxygenase
                           |
                           |
                           v
                 Thioacetamide S-oxide
                           |
                           |
                           | thioacetamide S-oxide
                           | S-oxygenase
                           |
                           |
                           v
               [Thioacetamide S,S-dioxide]
                           |
                           |
                           | A
                           |
                           |
                           v
                     [Acetonitrile]
                           |
                           |
                           | nitrile
                           | hydratase
                           |
                           |
                           v
                      [Acetamide] <---- from the 2-Chloro-N-isopropylacetanilide Pathway
                           |
                           |
                           | acetamidase
                           |
                           |
                           v
                       [Acetate]
                           |
                           |
                           |
                           |
                           |
                           v
                           to
                      Intermediary
                       Metabolism
                         (KEGG)